Target: CPT1B
Organism: Homo sapiens
Identifier: Q92523
Protein name: Carnitine O-palmitoyltransferase 1, muscle isoform

Regulation collected from pathway and interaction resources:
- Signalling regulators without a cited paper, each activates CPT1B: FOXA2, PPARA, PPARD, PPARG, RXRA, RXRB, RXRG, STAT3 [Wang]
- PPARA (Peroxisome proliferator-activated receptor alpha) induces transcription of CPT1B [ExTRI, HOCOMOCO, KEGG, NTNU.Curated, DoRothEA confidence C; PMID 10862787, 11371554, 19233164, 9726988]
- PPARGC1A (Peroxisome proliferator-activated receptor gamma coactivator 1-alpha) induces transcription of CPT1B [NTNU.Curated, SIGNOR; PMID 15199055, 19233164]
- EP300 (Histone acetyltransferase p300) induces transcription of CPT1B [SIGNOR; PMID 15199055]
- GATA4 (Transcription factor GATA-4) induces transcription of CPT1B [GEREDB, TFactS; PMID 12611894]
- MEF2A (Myocyte-specific enhancer factor 2A) induces transcription of CPT1B [ExTRI, NTNU.Curated, TFactS; PMID 19233164]
- MEF2C (Myocyte-specific enhancer factor 2C) induces transcription of CPT1B [HOCOMOCO, JASPAR, NTNU.Curated, SIGNOR, TRRUST, DoRothEA confidence A; PMID 15356291]
- PPARG (Peroxisome proliferator-activated receptor gamma) induces transcription of CPT1B [HOCOMOCO, KEGG, RegNetwork, SIGNOR, TRED, TRRUST, DoRothEA confidence A; PMID 15356291]
- RORA (Nuclear receptor ROR-alpha) induces transcription of CPT1B [SIGNOR; PMID 15199055]
- RXRA (Retinoic acid receptor RXR-alpha) induces transcription of CPT1B [KEGG, SIGNOR, TRRUST, DoRothEA confidence A; PMID 15356291]
- USF2 (Upstream stimulatory factor 2) induces transcription of CPT1B [ExTRI, NTNU.Curated; PMID 19233164]
- Transcription factors without a cited paper, each regulates transcription of CPT1B: PPARD [KEGG, RegNetwork, TRED, DoRothEA confidence A]
- Binding partners, no direction known: TEX44 [HuRI, IntAct; PMID 25416956, 32296183]

Intercellular roles and location: intracellular, transmembrane